Organism: Homo sapiens
Source: HGNC, mainclass

Members (5):
1. TOR1A, TOR1B, TOR2A, TOR3A, TOR4A

Category: Torsins